hydroxidodioxidosulfidosulfate(1-) (Homo sapiens): relations recorded in Recon X
The pairs below are inferred automatically from reactions and complexes. Any citations are for those, not for the pair itself.

hydroxidodioxidosulfidosulfate(1-) is produced from 3-mercaptopyruvate [PMID 851908, 1953758]; hydrogensulfite [PMID 851908, 1953758].
hydroxidodioxidosulfidosulfate(1-) is used to produce hydrosulfide [PMID 1119805, 2383427]; sulfate [PMID 1119805, 2383427].